Regulog: ModR - Chloroflexia
Species: Chloroflexia
Database: RegPrecise 3
Biological process: Molybdenum homeostasis
Effector: Molybdate
Regulator family: PadR
Regulator type: Transcription factor
Regulation mode: repressor
Genomes: Chloroflexus aggregans DSM 9485 (5 genes); Roseiflexus castenholzii DSM 13941 (1 genes); Chloroflexus sp. Y-400-fl (6 genes)
Most common sites: AGTACTCACATCGTGAATATA, TATATTTATTTTTTGAATAGT, AGTATTCACATTGTGAATACT, AGTATTCACAATGTGAATACT

Regulated gene orthologs, most conserved first:
- modR (Predicted transcriptional regulator of molybdate homeostasis, PadR-like family): 3 of 3 genomes (Cagg_1371, Rcas_2179, Chy400_2685)
- modA (Molybdate ABC transporter, periplasmic binding protein ModA (TC 3.A.1.8.1)): 2 of 3 genomes (Cagg_1370, Chy400_2686)
- modB (Molybdate transport system permease protein ModB (TC 3.A.1.8.1)): 2 of 3 genomes (Cagg_1369, Chy400_2687)
- Cagg_1367 (Metal-dependent hydrolase): 2 of 3 genomes (Cagg_1367, Chy400_2689)
- modC (Molybdate transport ATP-binding protein ModC (TC 3.A.1.8.1)): 1 of 3 genomes (Cagg_1368)
